DAPK1: innate immunity interactions
Curated in InnateDB. Organism: Homo sapiens.

CALM1 interacts with DAPK1 (physical association). x-ray crystallography, PMID 20103772; affinity chromatography technology, PMID 15048887
EGR1 interacts with DAPK1 (physical association; DAPK1 dna). chromatin immunoprecipitation array, monocyte, peripheral blood, PMID 19374776
IKBKG interacts with DAPK1 (physical association). protein array, PMID 20098747
MAPK1 interacts with DAPK1 (physical association). two hybrid, PMID 15616583; anti bait coimmunoprecipitation, embryonic kidney cell line, PMID 15616583; pull down, embryonic kidney cell line, PMID 15616583; anti tag coimmunoprecipitation, embryonic kidney cell line, PMID 15616583; protein kinase assay, PMID 15616583; affinity chromatography technology, PMID 15616583
MAPK1 interacts with DAPK1 (physical association; MAPK1 as enzyme, DAPK1 as enzyme target). two hybrid, PMID 15616583; anti bait coimmunoprecipitation, embryonic kidney cell line, PMID 15616583; pull down, embryonic kidney cell line, PMID 15616583; anti tag coimmunoprecipitation, embryonic kidney cell line, PMID 15616583; protein kinase assay, PMID 15616583; affinity chromatography technology, PMID 15616583
MAPK3 interacts with DAPK1 (physical association). two hybrid, PMID 15616583; affinity chromatography technology, PMID 15616583; proximity ligation assay, PMID 25241761
TSC2 interacts with DAPK1 (physical association). coimmunoprecipitation, epithelial cell, cervical cancer cell line, PMID 18974095; anti tag coimmunoprecipitation, epithelial cell, cervical cancer cell line, PMID 18974095; anti tag coimmunoprecipitation, PMID 21134130